Pathway figure: Core components of the insulin-like signaling pathway in C
Paper: A Recent Global Selective Sweep on the age-1 Phosphatidylinositol 3-OH Kinase Regulator of the Insulin-Like Signaling Pathway Within Caenorhabditis remanei. Richard Jovelin, et al. G3 (Bethesda). 2014 Jun;4(6):1123-1133. PMC4065255, F1
Automatic matches of the figure's words to Homo sapiens gene names (unchecked): SGK1, AKT2, AKT1, PDK1, IST1

Caption: Core components of the insulin-like signaling pathway in C. elegans. Genes examined in this study are indicated by a bold outline (clear C. remanei homologs of akt-2 and daf-18 could not be identified).
